Biosynthesis of Mycoplanecin A, Mycoplanecin B, Mycoplanecin D, Mycoplanecin E in Actinoplanes awajinensis subsp. mycoplanecinus ATCC 33919

Organism: Actinoplanes awajinensis subsp. mycoplanecinus ATCC 33919 (NCBI taxon 135947)
Biosynthetic class: NRPS, Type I (thioesterases mypG, mypC)
Locus: OR083095.1, positions 1-56057. Evidence linking the locus to the compound: In vitro expression [doi:10.1038/s41467-024-44953-5]
Annotation: completeness complete, quality high, entry pending.

Compounds
Mycoplanecin A: C61H102N10O13, 1182.7628 Da; class Macrocyclic; SMILES CC[C@H]1C[C@H](N(C1)C(=O)[C@H](C(C)C)N(C)C(=O)C(=O)CC)C(=O)N(C)[C@H]2[C@H](OC(=O)CNC(=O)[C@@H](N(C(=O)[C@@H]3CCCN3C(=O)[C@@H](N(C(=O)[C@@H](NC(=O)[C@H]4C[C@H](CN4C(=O)[C@H](NC2=O)CC(C)C)C)CCC(C)C)C)C(C)C)C)CC(C)C)C; bioactivity: antibacterial at 0.03 µg/mL, cytotoxic at 37.0 µg/mL, DNA-interfering at 95.4 nanomolar; structure evidence: NMR [doi:10.1038/s41467-024-44953-5]; database ids npatlas:NPA020945, pubchem:197207
Mycoplanecin B: C60H100N10O13, 1168.7471 Da; class Macrocyclic; SMILES C[C@H]1C[C@@H](C(N([C@H]2[C@@H](C)OC(CNC([C@H](CC(C)C)N(C)C([C@@H]3CCCN3C([C@H](C(C)C)N(C)C([C@H](CCC(C)C)NC([C@H]4C[C@@H](C)CN4C([C@@H](CC(C)C)NC2=O)=O)=O)=O)=O)=O)=O)=O)C)=O)N(C([C@@H](N(C(C(CC)=O)=O)C)C(C)C)=O)C1; bioactivity: antibacterial at 0.1 µg/mL, cytotoxic at 37.0 µg/mL, DNA-interfering at 24.4 nanomolar; structure evidence: NMR [doi:10.1038/s41467-024-44953-5]; database ids pubchem:3067269
Mycoplanecin D: C62H104N10O13, 1196.7784 Da; class Macrocyclic; SMILES O=C([C@@H](N(C(C(CC)=O)=O)C)C(C)C)N(C1)[C@H](C(N([C@H]2[C@@H](C)OC(CNC([C@H](CC(C)C)N(C)C([C@@H]3CCCN3C([C@H](C(C)C)N(C)C([C@H](CCC(C)C)NC([C@H]4C[C@@H](C)CN4C([C@@H](CC(C)C)NC2=O)=O)=O)=O)=O)=O)=O)=O)C)=O)C[C@@H]1CCC; bioactivity: antibacterial at 0.06 µg/mL, cytotoxic at 37.0 µg/mL, DNA-interfering at 134.2 nanomolar; structure evidence: NMR [doi:10.1038/s41467-024-44953-5]; database ids pubchem:13313211
Mycoplanecin E: C62H104N10O13, 1196.7784 Da; class Macrocyclic; SMILES O=C([C@@H](N(C(C(CC)=O)=O)C)C(C)C)N(C1)[C@H](C(N([C@H]2[C@@H](C)OC(CNC([C@H](CCCC)N(C)C([C@@H]3CCCN3C([C@H](C(C)C)N(C)C([C@H](CCC(C)C)NC([C@H]4C[C@@H](C)CN4C([C@@H](CC(C)C)NC2=O)=O)=O)=O)=O)=O)=O)=O)C)=O)C[C@@H]1CCC; bioactivity: antibacterial at 0.03 µg/mL, cytotoxic at 37.0 µg/mL, DNA-interfering at 64.4 nanomolar; structure evidence: NMR [doi:10.1038/s41467-024-44953-5]

Genes, in cluster order
mypR (WKD80522.1; 375 aa, - strand): DNA polymerase III subunit beta
tnp1 (WKD80526.1; 306 aa, - strand): Transposase. predicted role: other
tnp2 (WKD80523.1; 374 aa, + strand): Transposase
mypM (WKD80521.1; 396 aa, - strand): S-adenosylmethionine synthase
mypL (WKD80518.1; 362 aa, - strand): isopropylmalate isomerase small subunit. predicted role: biosynthetic, additional; domain order Aminotran_1_2
mypK (WKD80519.1; 537 aa, - strand): Alpha-isopropylmalate synthase. predicted role: biosynthetic; domains HMGL-like
mypP (WKD80520.1; 396 aa, + strand): Cytochrome P450. predicted role: biosynthetic, additional; domains p450
mypA (WKD80514.1; 7621 aa, + strand): Non-ribosomal peptide synthase. predicted role: biosynthetic; domain order Condensation_Starter - AMP-binding - nMT - PCP - Condensation_LCL - AMP-binding - PCP - Condensation_LCL - AMP-binding - nMT - PCP - Condensation_LCL - AMP-binding - PCP - Condensation_LCL - AMP-binding - PCP - Condensation_LCL - AMP-binding - PCP - Condensation_LCL
mypB (WKD80515.1; 3989 aa, + strand): Non-ribosomal peptide synthetase. predicted role: biosynthetic; domain order AMP-binding - nMT - PCP - Condensation_LCL - AMP-binding - PCP - Condensation_LCL - AMP-binding - nMT - PCP - Epimerization - TIGR01720 - NRPS-COM_Cterm
mypC (WKD80516.1; 1285 aa, + strand): Non-ribosomal peptide synthetase. predicted role: biosynthetic; domain order NRPS-COM_Nterm - Condensation_DCL - AMP-binding - PCP - Thioesterase
mypD (WKD80530.1; 77 aa, + strand): MbtH-like. predicted role: biosynthetic, additional
mypE (WKD80527.1; 262 aa, + strand): Homoisoleucine hydroxylase. predicted role: biosynthetic, additional; domains PhyH
mypF (WKD80524.1; 372 aa, + strand): Zinc-containing alcohol dehydrogenase superfamily. predicted role: biosynthetic, additional; domain order PKS_ER
mypG (WKD80528.1; 249 aa, + strand): Thioesterase. predicted role: biosynthetic, additional; domain order Thioesterase
mypH (WKD80517.1; 632 aa, + strand): Radical-SAM methyltransferase. predicted role: other
mypI (WKD80529.1; 83 aa, + strand): acyl carrier protein. predicted role: biosynthetic, additional; domain order PP-binding
mypJ (WKD80525.1; 349 aa, + strand): ketosynthase. predicted role: biosynthetic, additional; domains fabH

References: doi:10.1038/s41467-024-44953-5